Donson mouse PMID:37590370
GO-CAM causal activity model. Organism: Mus musculus.
Gene products: Donson, Mcm3, Topbp1

Activities:
1. activity of Donson [mutant phenotype: PMID 37590370]
   is causally upstream of or within DNA replication initiation [mutant phenotype: PMID 37590370]
2. activity of Donson [mutant phenotype: PMID 37590370]
   is causally upstream of or within CMG complex assembly [mutant phenotype: PMID 37590370]
3. protein binding, enabled by Donson [physical interaction: PMID 37590370]
4. protein binding, enabled by Topbp1 [physical interaction: PMID 37590370]
5. protein binding, enabled by Mcm3 [physical interaction: PMID 37590370]
Other statements:
- Donson
- protein binding